Organism: Homo sapiens
Source: CollecTRI2
Regulator class: other regulator or complex
Content: signed links from curated resources and from text mining of abstracts (ExTRI2); counts in brackets are statements of an increase or a decrease

Activated targets (1):
- CDKN1C (cyclin dependent kinase inhibitor 1C): GOA

Repressed targets (1):
- BMP10 (bone morphogenetic protein 10): GOA

Regulator: NOG (noggin)
